Organism: Homo sapiens

Regulation collected from pathway and interaction resources:
Transcription factors without a cited paper, each regulates transcription of [this gene product]: STAT1 [KEGG, PAZAR, DoRothEA confidence A]
Binding partners, no direction known: MAP3K20 [HINT, HuRI, IntAct; PMID 31403225, 33961781, 32296183]

Intercellular roles and location: intracellular

Target: ZFP1
Identifier: Q6P2D0
Protein name: Zinc finger protein 1 homolog